VPA promotes the control of M
Exploring the Drug Repurposing Versatility of Valproic Acid as a Multifunctional Regulator of Innate and Adaptive Immune Cells. Rodolfo Soria-Castro, et al. J Immunol Res. 2019;2019:9678098. PMC6437734, Figure 3

VPA promotes the control of M. tuberculosis infection in macrophages. VPA reduces M. tuberculosis load in infected macrophages through the induction of autophagy and by increasing NO induced by IFN-γ. Green arrows indicate the processes, molecules, or mediators in the signaling pathway that are augmented and/or promoted by VPA. Red arrows indicate processes, molecules, or mediators in the signaling pathway that are inhibited by VPA.

Candidate Homo sapiens genes, from OCR of the figure and alias matching: MAP1LC3A, CD80, CD40
